outer membrane usher protein
KEGG ortholog K07347
Symbol: fimD, fimC, mrkC, htrE, cssD

[Pathways]
Two-component system (map02020)
Pertussis (map05133)

[Functional classification]
KEGG Orthology (KO) > Brite Hierarchies > Protein families: signaling and cellular processes > Transporters
KEGG Orthology (KO) > Brite Hierarchies > Protein families: signaling and cellular processes > Secretion system
KEGG Orthology (KO) > Brite Hierarchies > Protein families: signaling and cellular processes > Bacterial motility proteins
Transporters > Other transporters > Pores ion channels
Secretion system > Chaperone-usher system > Type 1 pilus assembly protein
Bacterial motility proteins > Pilus system > Fimbrial proteins

[Genes in model organisms]
Escherichia coli K-12 MG1655: htrE, elfC, yehB, yraJ, fimD
Pseudomonas aeruginosa PAO1: cupC3, cupA3, cupB3, PA4652
Synechocystis sp. PCC 6803: slr0019

[Cross-references]
COG: COG3188
TC: 1.B.11.3

[References]
Remaut H et al. Fiber formation across the bacterial outer membrane by the chaperone/usher pathway. Cell 133:640-52 (2008) doi:10.1016/j.cell.2008.03.033
Nuccio SP and Baumler AJ. Evolution of the chaperone/usher assembly pathway: fimbrial classification goes Greek. Microbiol Mol Biol Rev 71:551-75 (2007) doi:10.1128/MMBR.00014-07
